taraxasterol
Homo sapiens, Comparative Toxicogenomics Database, MeSH C079988

Taraxasterol results in decreased phosphorylation of protein:
- AKT1, PIK3R1 (PMID 35128947)

Taraxasterol results in increased cleavage of protein:
- CASP3, PARP1 (PMID 35128947)

Taraxasterol results in increased expression of protein:
- CDH1, CTNNA1 (PMID 35128947)

Taraxasterol results in decreased expression of protein:
- CDH2, VIM (PMID 35128947)

Interactions in context:
- Lithium Chloride inhibits the reaction [taraxasterol inhibits the reaction [TGFB1 protein results in decreased expression of CDH1 protein]] (PMID 34219514)
- taraxasterol inhibits the reaction [TGFB1 protein results in decreased expression of CDH1 protein] (PMID 34219514)
- Lithium Chloride inhibits the reaction [taraxasterol inhibits the reaction [TGFB1 protein results in increased expression of CDH2 protein]] (PMID 34219514)
- taraxasterol inhibits the reaction [TGFB1 protein results in increased expression of CDH2 protein] (PMID 34219514)
- taraxasterol inhibits the reaction [TGFB1 protein results in increased expression of CTNNB1 protein] (PMID 34219514)
- taraxasterol inhibits the reaction [TGFB1 protein results in increased expression of MMP2 protein] (PMID 34219514)
- taraxasterol inhibits the reaction [TGFB1 protein results in increased expression of MMP9 protein] (PMID 34219514)
- taraxasterol inhibits the reaction [TGFB1 protein results in increased expression of VIM protein] (PMID 34219514)
- taraxasterol inhibits the reaction [TGFB1 protein results in increased expression of WNT3A protein] (PMID 34219514)

Effects on cell and tissue processes:
- taraxasterol results in increased apoptotic process, in Skin, Cell Line, Tumor (PMID 35128947)
- [taraxasterol results in increased apoptotic process] which results in increased cleavage of CASP3 protein, in Skin, Cell Line, Tumor (PMID 35128947)
- [taraxasterol results in increased apoptotic process] which results in increased cleavage of PARP1 protein, in Skin, Cell Line, Tumor (PMID 35128947)
- Lithium Chloride inhibits the reaction [taraxasterol inhibits the reaction [TGFB1 protein results in increased cell chemotaxis]], in Thyroid Gland, Cell Line, Tumor (PMID 34219514)
- taraxasterol inhibits the reaction [TGFB1 protein results in increased cell chemotaxis], in Thyroid Gland, Cell Line, Tumor (PMID 34219514)
- taraxasterol results in decreased cell chemotaxis, in Skin, Cell Line, Tumor (PMID 35128947)
- Lithium Chloride inhibits the reaction [taraxasterol inhibits the reaction [TGFB1 protein results in increased cell migration]], in Thyroid Gland, Cell Line, Tumor (PMID 34219514)
- taraxasterol inhibits the reaction [TGFB1 protein results in increased cell migration], in Thyroid Gland, Cell Line, Tumor (PMID 34219514)
- taraxasterol results in decreased cell migration, in Skin, Cell Line, Tumor (PMID 35128947)
- taraxasterol results in decreased cellular metabolic process, in Skin, Cell Line, Tumor (PMID 35128947)
- taraxasterol affects epithelial to mesenchymal transition, in Skin, Cell Line, Tumor (PMID 35128947)
- [taraxasterol affects epithelial to mesenchymal transition] which results in decreased expression of CDH2 protein, in Skin, Cell Line, Tumor (PMID 35128947)
- [taraxasterol affects epithelial to mesenchymal transition] which results in decreased expression of VIM protein, in Skin, Cell Line, Tumor (PMID 35128947)
- [taraxasterol affects epithelial to mesenchymal transition] which results in increased expression of CDH1 protein, in Skin, Cell Line, Tumor (PMID 35128947)
- [taraxasterol affects epithelial to mesenchymal transition] which results in increased expression of CTNNA1 protein, in Skin, Cell Line, Tumor (PMID 35128947)
- taraxasterol affects reactive oxygen species metabolic process, in Skin, Cell Line, Tumor, Intracellular Space (PMID 35128947)
- [taraxasterol affects reactive oxygen species metabolic process] which results in increased abundance of Reactive Oxygen Species, in Skin, Cell Line, Tumor, Intracellular Space (PMID 35128947)
